# 2-oxo-3-(5-oxofuran-2-ylidene)propanoate lactonase
EC 3.1.1.91
Class: Hydrolases > Acting on ester bonds > Carboxylic-ester hydrolases
Systematic name: 2-oxo-3-(5-oxofuran-2-ylidene)propanoate lactonohydrolase
Also called: naaC (gene name)

## Reaction
- 2-oxo-3-(5-oxofuran-2-ylidene)propanoate + H2O = maleylpyruvate

## Reactions in KEGG
- 2-Oxo-3-(5-oxofuran-2-ylidene)propanoate + H2O <=> Maleylpyruvate (R10135)

## Substrates
- 2-oxo-3-(5-oxofuran-2-ylidene)propanoate; H2O

## Products
- maleylpyruvate

## Comment
- This enzyme, characterized from the soil bacterium Bradyrhizobium sp. JS329, is involved in the pathway of 5-nitroanthranilate degradation.

## Orthologs
- 2-oxo-3-(5-oxofuran-2-ylidene)propanoate lactonase (naaC, K20759)

## History
- EC 3.1.1.91 created 2012

## References
- Qu Y and Spain JC. Molecular and biochemical characterization of the 5-nitroanthranilic acid degradation pathway in Bradyrhizobium sp. strain JS329. J Bacteriol 193:3057-63 (2011) PMID:21498645
